Subunit: KATNA1
Organism: Homo sapiens

Complexes listed under this subunit:
1. KATNA1 x2 [PDB; PDB:5zql]
2. Katanin complex, KATNA1-KATNBL1 variant: KATNA1 x6, KATNBL1 x6 [ComplexPortal; PMID 29752405, 14755292, 28783150, 28436967]